Curated lipid reactions of one Homo sapiens enzyme (SwissLipids):

- NAD+ + 20-hydroxy-(5Z,8Z,11Z,14Z)-eicosatetraenoate => NADH + H+ + 20-oxo-(5Z,8Z,11Z,14Z)-eicosatetraenoate [RHEA:39800]
- 20-oxo-(5Z,8Z,11Z,14Z)-eicosatetraenoate + H2O + NAD+ => 2 H+ + NADH + (5Z,8Z,11Z,14Z)-eicosatetraenedioate [RHEA:39804]
- 9-cis-retinol + NAD+ => H+ + NADH + 9-cis-retinal [RHEA:42053]
- NAD+ + all-trans-retinol => H+ + NADH + all-trans-retinal [RHEA:21285]

The entry described above is ADH4 (All-trans-retinol dehydrogenase [NAD(+)] ADH4, P08319), Homo sapiens.